MNXR137611: acyl-[acyl-carrier-protein] synthetase (n-C15:1)

Reaction: diphosphate (MNXM11) + AMP (MNXM728294) + pentadecenoyl-ACP (C15:1ACP) (MNXM9000) = ATP (MNXM3) + ACP (MNXM740696) + pentadecenoate (n-C15:1) (MNXM8999)
Not balanced or not checked.
Compounds:
- diphosphate (MNXM11; chebi:33019), HO7P2, charge -3, SMILES [H]OP(=O)([O-])OP(=O)([O-])[O-]
- AMP (MNXM728294; chebi:456215), C10H12N5O7P, charge -2, SMILES NC1=NC=NC2=C1N=CN2[C@@H]1O[C@H](COP(=O)([O-])[O-])[C@@H](O)[C@H]1O
- pentadecenoyl-ACP (C15:1ACP) (MNXM9000; seedM:cpd17031)
- ATP (MNXM3; chebi:30616), C10H12N5O13P3, charge -4, SMILES NC1=NC=NC2=C1N=CN2[C@@H]1O[C@H](COP(=O)([O-])OP(=O)([O-])OP(=O)([O-])[O-])[C@@H](O)[C@H]1O
- ACP (MNXM740696; seedM:cpd11493)
- pentadecenoate (n-C15:1) (MNXM8999; seedM:cpd17030)
EC numbers: 6.2.1.20 (long-chain-fatty-acid--[acyl-carrier-protein] ligase)

The same reaction in each source database:
- ModelSEED rxn13654 (acyl-[acyl-carrier-protein] synthetase (n-C15:1); AACPS14): ATP + ACP + pentadecenoate (n-C15:1) = PPi + AMP + pentadecenoyl-ACP (C15:1ACP)
